A drug

## Properties
Formula: C2689H4051N699O793S13
Exact mass: 59238.4522
Mol weight: 59275.00
Type: Peptide Enzyme replacement therapy product
Sequence: SETQANSTTD ALNVLLIIVD DLRPSLGCYG DKLVRSPNID QLASHSLLFQ NAFAQQAVCA PSRVSFLTGR RPDTTRLYDF NSYWRVHAGN FSTIPQYFKE NGYVTMSVGK VFHPGISSNH TDDSPYSWSF PPYHPSSEKY ENTKTCRGPD GELHANLLCP VDVLDVPEGT LPDKQSTEQA IQLLEKMKTS ASPFFLAVGY HKPHIPFRYP KEFQKLYPLE NITLAPDPEV PDGLPPVAYN PWMDIRQRED VQALNISVPY GPIPVDFQRK IRQSYFASVS YLDTQVGRLL SALDDLQLAN STIIAFTSDH GWALGEHGEW AKYSNFDVAT HVPLIFYVPG RTASLPEAGE KLFPYLDPFD SASQLMEPGR QSMDLVELVS LFPTLAGLAG LQVPPRCPVP SFHVELCREG KNLLKHFRFR DLEEDPYLPG NPRELIAYSQ YPRPSDIPQW NSDKPSLKDI KIMGYSIRTI DYRYTVWVGF NPDEFLANFS DIHAGELYFV DSDPLQDHNM YNDSQGGDLF QLLMP (Disulfide bridge: 146-159, 397-407)

## Efficacy
Lysosomal storage disease treatment, Enzyme replacement (iduronate-2-sulfatase)

## Targets
IDS* [HSA_VAR:3423v1]

## Pathways of the targets
Glycosaminoglycan degradation (hsa00531)
Lysosome biogenesis (hsa04142)

## Networks
Glycosaminoglycan degradation (nt06012)

The drug described above: Idursulfase beta (INN)
KEGG drug D11025
Also called: Idursulfase beta (genetical recombination) (JAN); Hunterase (TN)

## Classification
Anatomical Therapeutic Chemical (ATC) classification > A ALIMENTARY TRACT AND METABOLISM > A16 OTHER ALIMENTARY TRACT AND METABOLISM PRODUCTS > A16A OTHER ALIMENTARY TRACT AND METABOLISM PRODUCTS > A16AB Enzymes > A16AB16 Idursulfase beta
Therapeutic category of drugs in Japan > 3  Agents affecting metabolism > 39  Other agents affecting metabolism > 395  Enzyme preparations > 3959  Others
Target-based classification of drugs > Enzymes > Hydrolases (EC3) > Sulfatases > IDS* [HSA_VAR:3423v1]
New drug approvals in Japan [br08318.html] > Drugs with new active ingredients
Pharmacogenomic biomarkers [br08341.html] > Germline mutations in genetic disorder treatments

## Comment
Treatment of Hunter syndrome
Therapeutic category: 3959
ATC code: A16AB16
Product: D11025<JP>

## Cross-references
CAS: 1271734-34-9
PubChem: 350078344
